Organism: Aspergillus oryzae (strain ATCC 42149 / RIB 40) (Yellow koji mold)

Member: L-ornithine N(5)-monooxygenase, gene dffA, UniProt Q2TZB2, EC 1.14.13.196
  L-ornithine + NADPH + O2 = N(5)-hydroxy-L-ornithine + NADP(+) + H2O [RHEA:41508] PMID:16233371
  L-ornithine + NADH + O2 = N(5)-hydroxy-L-ornithine + NAD(+) + H2O [RHEA:41512] PMID:16233371
  Cofactors: FAD
  Evidence for the pathway: experimental (PMID:16233371)

Pathway: Siderophore biosynthesis in Aspergillus oryzae (strain ATCC 42149 / RIB 40) (Yellow koji mold).
